Relations of Homo sapiens PCDH12 in Comparative Toxicogenomics Database, through Pathway Commons
Gene-to-gene relations here were derived automatically, often by joining two papers through a shared chemical. They need not mean that one gene acts on the other.

PCDH12 is affected by CGP 52608 [PMID 28238834]; aflatoxin B1 [PMID 27153756]; aristolochic acid A [PMID 33212167]; benzo[a]pyrene [PMID 27901495, 32234424]; bis(2-ethylhexyl) phthalate [PMID 31163220]; diazinon [PMID 22964155]; doxorubicin [PMID 29803840]; nickel atom [PMID 25583101]; valproic acid [PMID 29154799].
PCDH12 is in a complex with RORA.